RAB1A (RAB1A, member RAS oncogene family)
Signalling relations curated in SPIKE. Organism: Homo sapiens.

- Member of: Rab GTPases (family)
- Interacts with: CDKN1A (IP) [PMID 16169070]; OCRL [PMID 16902405]; ZNF593 (IP) [PMID 16169070]; RUSC2 (Y2H) [PMID 15796781]; GORASP2 (IP) [PMID 16713569]; MAPRE3 (IP) [PMID 16169070]; ADCK1 (Y2H) [PMID 17145710]; CREB1 (IP) [PMID 16169070]; FSCN1 (IP) [PMID 16169070]; CAPNS1 (IP) [PMID 16169070]; SYT5 (IP) [PMID 16169070]; TBC1D17 (IP) [PMID 16169070]; GOLGA2 (IP) [PMID 16189514]; PSMD7 (IP) [PMID 16169070]; RFK (IP) [PMID 16169070]; SLC16A8 (IP) [PMID 16169070]; HIVEP1 (IP) [PMID 16169070, 16713569]; RABAC1 (IP) [PMID 16189514]